Possible Homo sapiens genes, matched automatically to the figure's text: ME1, MAPK1, CACNA1E, CACNA1B, GRIN2A, GRM1, RORA, NOS1, IL1B

Caption: Graphical representation for Mel regulation in DRG neurons. (A) Overview of altered trends in all DEGs in the MAPK and calcium signaling pathways in the 1 mM Mel group and 100 μM 8MP group on microarray. There were more down-regulated genes in the MAPK and calcium signaling pathways in the 1 mM Mel compared to the 100 μM 8MP group. (B) Diagram of the proposed signaling pathway for Mel in the DRG neurons: 1: Activation of RORα by high-dose Mel could inhibit the biological effects of MT2; 2: Inhibition of MAPK-calcium signaling pathways by MT2 activation could suppress c-fos, CGRP, TNF-1α, and IL-1β; and 3: Inhibition of NOS1 by Mel was independent of MT2, and RORα was also involved in the pain-related regulation.
Paper: Melatonin Suppresses Neuropathic Pain via MT2-Dependent and -Independent Pathways in Dorsal Root Ganglia Neurons of Mice. Jia-Ji Lin, et al. Theranostics. 2017;7(7):2015-2032. PMC5485420, F10
Pathway figure: Graphical representation for Mel regulation in DRG neurons
